Mir103-2 (MGI:MGI:3619059)
Organism: Mus musculus
Type: Gene Ontology causal activity model

Annotated activities:
- Mir103-2 acts causally upstream of or within cellular response to leukemia inhibitory factor [expression pattern: PMID 20439489]
- Mir103-2 acts causally upstream of or within cellular response to tumor necrosis factor [direct assay: PMID 19188425]
- Mir103-2 acts causally upstream of or within positive regulation of adipose tissue development [direct assay: PMID 19188425]
- Mir103-2 acts causally upstream of or within cellular response to growth factor stimulus [direct assay: PMID 20223197]
- Mir103-2 acts causally upstream of or within positive regulation of transcription by RNA polymerase II [direct assay: PMID 19188425]
- Mir103-2 acts causally upstream of or within cellular response to amino acid stimulus (occurs in liver) [direct assay: PMID 20548288]
- Mir103-2 acts causally upstream of or within response to bacterium [expression pattern: PMID 24205035]